Organism: Homo sapiens

Steps, following the curated links (steps without a link are placed after those that make their inputs):

1. PXLP-SGPL1 cleaves sphingoid-1-phosphates
SGPL1 (sphingosine-1-phosphate lyase 1), associated with the endoplasmic reticulum membrane, catalyzes the cleavage of cytosolic sphinganine (dihydrosphingosine) or sphngosin\e 1-phosphate to form phosphoethanolamine and hexadecanal or hexadecenal, respectively (Van Veldhoven et al. 2000; reviewed by Fyrst and Saba 2008; Saba, 2019). The reaction has no reverse counterpart and, thus, irreversibly removes sphingoids from the lipid pool. SGPL1 deficiency causes a form of nephrotic syndrome, a renal disease clinically characterized by severe proteinuria (NPHS14, MIM:617575; reviewed by Duarte Linhares et al., 2018).
S1P,SPAP -> PETA + HXAL,HD2NAL
Location: cytosol
Catalysed by: PXLP-SGPL1 [endoplasmic reticulum membrane], sphinganine-1-phosphate aldolase activity (EC 4.1.2.27)
Where:
  S1P,SPAP = any of C18-S1P, SPAP
  C18-S1P = sphingosine 1-phosphate(1-)
  SPAP = sphinganine 1-phosphate(1-)
  PETA = O-phosphoethanolamine
  HXAL,HD2NAL = any of HXAL, HD2NAL
  HXAL = hexadecanal
  HD2NAL = trans-hexadec-2-enal
  PXLP-SGPL1: with N6-pyridoxal phosphate-L-lysine at 353
References, PMID: 18558101, 11018465, 30090628, 30635364
Follows, from another pathway: SPHK1 phosphorylates sphingoid; SPHK2 phosphorylates sphingoid
Followed by: step 3, step 4, step 2

2. ALDH3B2 oxidises HXAL to PALM
ALDH3B2 (aldehyde dehydrogenase family 3 member B2), associated with cytosolic lipid droplets, catalyzes the NAD-dependent oxdidation of HXAL (hexadecanal) to PALM (palmitate). A geranylgeranylated cysteine residue mediates the enzyme's association with the lipid droplet (Kitamura et al. 2013, 2015).
HXAL [lipid droplet] + H2O [cytosol] + NAD [cytosol] -> PALM [lipid droplet] + NADH [cytosol] + H+ [cytosol]
Catalysed by: ALDH3B2 {S-geranylgeranyl-L-cysteine at 382} [lipid droplet], aldehyde dehydrogenase [NAD(P)+] activity (EC 1.2.1.5)
Where:
  PALM = hexadecanoate
References, PMID: 23721920, 25286108

3. ALDH3A2-1 oxidises HD2NAL to PALM
Fatty aldehyde dehydrogenase family 3 member A2, isoform 1 (ALDH3A2-1) in the endoplasmic reticulum membrane can catalyse the oxidation of long-chain aliphatic aldehydes to fatty acids (Kelson et al. 1997; Rizzo et al. 2001). Structural studies suggest that the enzyme is a homodimer (Keller et al. 2010), and expression studies of the homologous mouse proteins in cultured cells indicate that ALDH3A2 isoform 1 to the endoplasmic reticulum while isoform 2 is localized to peroxisomes (Ashibe et al. 2007). The sphingosine 1-phosphate (S1P) degradation product hexadec-2-enal (HD2NAL) can be oxidised to hexadecenoic acid (palmitic acid, PALM) (Nakahara et al. 2012). Defective ALDH3A2 results in Sjoegren-Larsson syndrome (SLS; MIM:270200), a neurocutaneous disorder characterised by a combination of severe mental retardation, spastic di- or tetraplegia and congenital ichthyosis. Accumulation of the S1P metabolite HD2NAL contributes to the pathogenesis of SLS (De Laurenzi et al. 1996, Sillen et al. 1998).
HD2NAL + H2O + NAD -> NADH + PALM + H+
Location: cytosol
Catalysed by: ALDH3A2-1 dimer [endoplasmic reticulum membrane], aldehyde dehydrogenase (NAD+) activity (EC 1.2.1.3)
Where:
  ALDH3A2-1 dimer = complex of 2 ALDH3A2-1
References, PMID: 17510064, 9829906, 11306053, 19965611, 9133646, 8528251, 22633490

4. ALDH3B1 oxidises HXAL to PALM
Aldehyde dehydrogenases (ALDHs) detoxify toxic aldehydes by oxidation to the corresponding carboxylic acids. Long-chain aliphatic aldehydes are largely produced by catabolic metabolism of several lipids, including ether glycerolipids, fatty alcohols, sphingolipids and wax esters. Some medium-chain aliphatic aldehydes, such as hexanal, octanal and 4-hydroxy-2-nonenal (4HNE) are produced via lipid peroxidation during oxidative stress. Aldehyde dehydrogenase family 3 member B1 (ALDH3B1) is able to oxidise both medium- and long-chain aldehydes. C16 aldehydes such as hexadecanal (HXAL) generated through sphingolipid metabolism on the plasma membrane can be oxidised to palmitic acid (PALM) (Marchitti et al., 2007; Kitamura et al. 2013). 4HNE, amongst other reactive medium-chain aldehydes, can be detoxified by oxidation to 4-hydroxynonenoic acid (4HNA) by ALDH3B1, suggesting a potential physiological role for ALDH3B1 against oxidative stress (not shown here) (Marchitti et al. 2010).
HXAL + H2O + NAD -> NADH + PALM + H+
Location: cytosol
Catalysed by: ALDH3B1 {S-palmitoyl-L-cysteine at 463, S-geranylgeranyl-L-cysteine at 465} [plasma membrane], aldehyde dehydrogenase [NAD(P)+] activity (EC 1.2.1.5)
References, PMID: 23721920, 17382292, 20699116

5. SGPP1,2 dephosphorylate sphingoid-1-phosphates
SGPP1 and 2 (sphingosine-1-phosphate phosphatase 1 and 2) enzymes associated with the endoplasmic reticulum membrane catalyze the hydrolysis of cytosolic sphingosine 1-phosphate (S1P), dihydro-S1P, and phyto-S1P. to form sphinganine (dihydrosphingosine, phytosphingosine) and orthophosphate. Availability of sphingoids versus sphingoid-1-phosphates has direct influence on all processes involving ceramides (Johnson et al. 2003; Ogawa et al. 2003; Giussani et al., 2006).
H2O [cytosol] + S1P [cytoplasm] -> SPG [cytosol] + Pi [cytosol]
Catalysed by: SGPP [endoplasmic reticulum membrane], sphingosine-1-phosphate phosphatase activity
Where:
  S1P = sphingoid 1-phosphate(1-)
  SPG = sphingoid base(1+)
  SGPP = any of SGPP1, SGPP2
References, PMID: 12815058, 12411432, 16782891
Follows, from another pathway: SPHK1 phosphorylates sphingoid; SPHK2 phosphorylates sphingoid

6. ACER2 hydrolyzes ceramide (Golgi)
ACER2 (alkaline ceramidase 2), associated with the membrane of the Golgi apparatus, catalyzes the hydrolysis of ceramide to yield a free fatty acid and sphingosine. ACER2 hydrolyses ceramides and dihydroceramides C18:1 and C20:1 (Casasampere et al., 2015). ACER2 mRNA is widely expressed in the body, although only at low levels except in the placenta (Xu et al., 2006; Sun et al., 2010; Xu et al., 2018). ACER2 expression is regulated by the tumor suppressor p53 and endothelial PAS domain-containing protein 1 (EPAS1, hypoxia-inducible factor HIF2A) (reviewed by Mao & Obeid, 2008; Parveen et al., 2019; Duarte et al., 2020).
ceramide [Golgi membrane] + H2O [cytosol] -> SPG [cytosol] + RCOO- [cytosol]
Catalysed by: ACER2 [Golgi membrane], N-acylsphingosine amidohydrolase activity (EC 3.5.1.23)
Where:
  ceramide = N-acylsphingoid
  RCOO- = fatty acid anion
References, PMID: 16940153, 18619555, 32498325, 29229990, 31817238, 20089856, 26286360
Follows, from another pathway: CERT1-2 transfers CERA from the ER membrane to the Golgi membrane

7. PLPP1 dephosphorylates extracellular sphingosine-1-phosphate
Phospholipid phosphatase 2 (PLPP2, PPAP2A, LPP3) enzyme associated with the plasma membrane catalyzes the hydrolysis of extracellular sphingosine 1-phosphate (S1P) to form sphingosine and orthophosphate. The reaction is essential for removing S1P from plasma and cell uptake of sphingosine (Roberts et al., 1998; Zhao et al., 2007; reviewed by Tang et al., 2015).
H2O [extracellular region] + C18-S1P [extracellular region] -> sphingosine [cytoplasm] + Pi [extracellular region]
Catalysed by: PLPP1 [plasma membrane], sphingosine-1-phosphate phosphatase activity
References, PMID: 9705349, 25814022, 17379599
Follows, from another pathway: SPNS2,MFSD2B transport S1P from cytosol to extracellular region; ABCC1,ABCG2 transport C18-S1P to extracellular region

8. ACER3 hydrolyzes phytoceramide
ACER3 (alkaline ceramidase 3) catalyzes the hydrolysis of phytoceramide to yield a free fatty acid and phytosphingosine. The fully functional ACER3 has a Ca2+ and a Zn2+ ion bound (Vasiliauskaité-Brooks et al., 2018). ACER3 hydrolyses ceramides, dihydroceramides, and phytoceramides with long unsaturated acyl chains (Hu et al., 2010; Casasampere et al., 2015). ACER3 mRNA is widely expressed in the body, although most abundant in the placenta. Immunofluorescence studies of cultured cells over-expressing GFP-tagged protein suggest its localization to membranes of the endoplasmic reticulum (annotated here) and the Golgi apparatus (Mao et al. 2001). Deficiencies in ACER3 activity lead to a form of leukodystrophy (PLDECO, MIM:617762) (reviewed by Mao & Obeid, 2008; Parveen et al., 2019; Duarte et al., 2020; Dehnavi et al., 2021).
phytoceramide-C16 [endoplasmic reticulum membrane] + H2O [cytosol] -> RCOO- [cytosol] + phytosphingosine [cytosol]
Catalysed by: ACER3:Ca2+:Zn2+ [endoplasmic reticulum membrane], N-acylsphingosine amidohydrolase activity (EC 3.5.1.23)
Where:
  phytoceramide-C16 = N-acylphytosphingosine
  ACER3:Ca2+:Zn2+ = complex of ACER3, Zn2+, Ca2+
References, PMID: 20068046, 18619555, 32498325, 30575723, 11356846, 31817238, 26286360
Follows, from another pathway: DEGS2 oxygenates dihydroceramide

9. ACER1 hydrolyzes ceramide (endoplasmic reticulum)
ACER1 (alkaline ceramidase 1) catalyzes the reversible hydrolysis of ceramide to yield a free fatty acid and sphingosine (Sun et al. 2008). ACER1 hydrolyses C20:0-C24:0 ceramides, localizes to the endoplasmic reticulum membrane, and is mainly expressed in skin tissue (Casasampere et al., 2015). ACER1 is believed to be a key regulator of keratinocyte differentiation and has a fundamental role in skin barrier formation (Liakath-Ali et al., 2016; reviewed by Mao & Obeid, 2008; Parveen et al., 2019; Duarte et al., 2020).
ceramide [endoplasmic reticulum membrane] + H2O [cytosol] -> SPG [cytosol] + RCOO- [cytosol]
Catalysed by: ACER1 [endoplasmic reticulum membrane], N-acylsphingosine amidohydrolase activity (EC 3.5.1.23)
References, PMID: 18619555, 32498325, 27126290, 17713573, 31817238, 26286360
Follows, from another pathway: DEGS1 dehydrogenates dihydroceramide; SMPD4 hydrolyzes sphingomyelin (ER membrane)
Leads on, in another pathway, to: SPHK1 phosphorylates sphingoid; SPHK2 phosphorylates sphingoid

10. PLPP1,2,3 dephosphorylate cytosolic sphingosine-1-phosphate
Phospholipid phosphatases 1 (PLPP1, PPAP2A, LPP1), 2 (PLPP2, LPP2, PPAP2C), and 3 (PLPP3, LPP3, PPAP2B) associated with the plasma membrane catalyze the hydrolysis of cytosolic sphingosine 1-phosphate to form sphingosine and orthophosphate (Roberts et al. 1998). PLPPs have roles in angiogenesis and cancer (reviewed by Tang et al., 2015; Tang & Brindley, 2020).
C18-S1P [cytosol] + H2O [cytosol] -> sphingosine [cytoplasm] + Pi [cytosol]
Catalysed by: LPP [plasma membrane], sphingosine-1-phosphate phosphatase activity
Where:
  LPP = any of PLPP1, PLPP2, PLPP3
References, PMID: 32887262, 9705349, 25814022
Follows, from another pathway: SPHK1 phosphorylates sphingoid; SPHK2 phosphorylates sphingoid
Leads on, in another pathway, to: SPHK1 phosphorylates sphingoid; SPHK2 phosphorylates sphingoid

Genes (12): ACER1, ACER2, ACER3, ALDH3A2, ALDH3B1, ALDH3B2, PLPP1, PLPP2, PLPP3, SGPL1, SGPP1, SGPP2

These steps make up the pathway: Sphingolipid catabolism
Reactome R-HSA-9845614; GO: sphingolipid catabolic process (GO:0030149)

Parent pathway: Sphingolipid metabolism

The main steps involved in de novo sphingolipid synthesis are annotated here (Gault et al. 2010).
References, PMID: 20919643